MNXR192856: reaction in the MetaNetX namespace

Reaction: ochratoxin alpha (MNXM588419) + L-phenylalanine (MNXM741664) = ochratoxin A (MNXM65252) + H2O (WATER)
Mass and charge balanced.
Compounds:
- ochratoxin alpha (MNXM588419; chebi:192527), C11H8ClO5, charge -1, SMILES C[C@@H]1CC2=C(Cl)C=C(C(=O)[O-])C(O)=C2C(=O)O1
- L-phenylalanine (MNXM741664; chebi:58095), C9H11NO2, charge 0, SMILES [NH3+][C@@H](CC1=CC=CC=C1)C(=O)[O-]
- ochratoxin A (MNXM65252; chebi:166829), C20H17ClNO6, charge -1, SMILES C[C@@H]1CC2=C(Cl)C=C(C(=O)N[C@@H](CC3=CC=CC=C3)C(=O)[O-])C(O)=C2C(=O)O1
- H2O (WATER; mnx:WATER), H2O, charge 0, SMILES [H]O[H]
EC numbers: 3.5.1

The same reaction in each source database:
- MetaCyc RXN-21094: ochratoxin A + H2O => ochratoxin alpha + L-phenylalanine
- Rhea 72751: ochratoxin A + H2O = ochratoxin alpha + L-phenylalanine
